RHEA:25812: N(1)-acetylpolyamine oxidase

Enzyme classification: EC 1.5.3.13, N(1)-acetylpolyamine oxidase; EC 1.5.3.17, non-specific polyamine oxidase
Equation: N(1)-acetylspermidine + O2 + H2O = 3-acetamidopropanal + putrescine + H2O2
Participants:
- N(1)-acetylspermidine [N1-acetylspermidinium(2+)]: CHEBI:58324; formula C9H23N3O, charge 2; SMILES CC(=O)NCCC[NH2+]CCCC[NH3+]
- O2 [dioxygen]: CHEBI:15379; formula O2, charge 0; SMILES O=O
- H2O [water]: CHEBI:15377; formula H2O, charge 0; SMILES O
- 3-acetamidopropanal: CHEBI:30322; formula C5H9NO2, charge 0; SMILES CC(=O)NCCC=O
- putrescine [1,4-butanediammonium]: CHEBI:326268; formula C4H14N2, charge 2; SMILES [NH3+]CCCC[NH3+]
- H2O2 [hydrogen peroxide]: CHEBI:16240; formula H2O2, charge 0; SMILES OO
Reaction SMILES (left to right): CC(=O)NCCC[NH2+]CCCC[NH3+].O=O.[H]O[H]>>[H]C(=O)CCNC(C)=O.[NH3+]CCCC[NH3+].[H]OO[H]
Status: approved, chemically balanced.
Gene Ontology function: GO:0052903 N(1)-acetylpolyamine oxidase activity
Cross-references: Reactome R-HSA-141348.3; MetaCyc RXN-12091; KEGG R09074

Enzymes curated in Swiss-Prot (6 proteins, 6 organisms):
- Arabidopsis thaliana (Mouse-ear cress): PAO3, Polyamine oxidase 3 (Q9LYT1; experimental; PMID:18583528)
- Homo sapiens (Human): PAOX, Peroxisomal N(1)-acetyl-spermine/spermidine oxidase (Q6QHF9; experimental; PMID:12477380)
- Mus musculus (Mouse): Paox, Peroxisomal N(1)-acetyl-spermine/spermidine oxidase (Q8C0L6; experimental; PMID:12660232)
- Oryza sativa subsp. japonica (Rice): PAO7, Polyamine oxidase 7 (Q0J290; experimental; PMID:24634478)
- Saccharomyces cerevisiae (strain ATCC 204508 / S288c) (Baker's yeast): FMS1, Polyamine oxidase FMS1 (P50264; experimental; PMID:12670477)
- Bos taurus (Bovine): PAOX, Peroxisomal N(1)-acetyl-spermine/spermidine oxidase (Q865R1; by similarity)

Literature: PMID:12670477, PMID:1567380, PMID:12660232, PMID:16756494, PMID:12477380, PMID:15611107, PMID:15791459, PMID:18583528
